Organism: Burkholderia mallei (strain NCTC 10229)

Sub-pathway: GMP from XMP (L-Gln route)
Step 1 of 1: GMP synthase [glutamine-hydrolyzing], gene guaA (BMA10229_A3290), UniProt A2SBA7, EC 6.3.5.2
  XMP + L-glutamine + ATP + H2O = GMP + L-glutamate + AMP + diphosphate + 2 H(+) [RHEA:11680]
  Function: Catalyzes the synthesis of GMP from XMP.
  Evidence for the pathway: by sequence model

Pathway: GMP biosynthesis (purine metabolism) in Burkholderia mallei (strain NCTC 10229).
